Organism: Homo sapiens
Category: Metabolite Pathway / Metabolic

Compounds and other labels in the diagram
Amino acids; Protein

Pathway: Levilimab Drug Metabolism (SMP0130194)